Undecaprenyl-diphospho-N-acetylmuramoyl-(N-acetylglucosamine)-L-alanyl-gamma-D-glutamyl-L-lysyl-(L-alanyl)-D-alanyl-D-alanine
KEGG compound C17550

Properties:
- Formula: C97H161N9O27P2
- Exact mass: 1946.0977
- Mol weight: 1947.31

Reactions:
- L-Alanyl-tRNA + Undecaprenyl-diphospho-N-acetylmuramoyl-(N-acetylglucosamine)-L-alanyl-gamma-D-glutamyl-L-lysyl-D-alanyl-D-alanine <=> tRNA(Ala) + Undecaprenyl-diphospho-N-acetylmuramoyl-(N-acetylglucosamine)-L-alanyl-gamma-D-glutamyl-L-lysyl-(L-alanyl)-D-alanyl-D-alanine (R08779, EC 2.3.2.10)
- L-Alanyl-tRNA + Undecaprenyl-diphospho-N-acetylmuramoyl-(N-acetylglucosamine)-L-alanyl-gamma-D-glutamyl-L-lysyl-(L-alanyl)-D-alanyl-D-alanine <=> tRNA(Ala) + Undecaprenyl-diphospho-N-acetylmuramoyl-(N-acetylglucosamine)-L-alanyl-gamma-D-glutamyl-L-lysyl-(L-alanyl-L-alanyl)-D-alanyl-D-alanine (R08780, EC 2.3.2.-)

Pathways:
- Peptidoglycan biosynthesis (map00550)
- Metabolic pathways (map01100)

Classification:
- Lipids > PR  Prenol lipids > PR03 Polyprenols > PR0303 Bactoprenol diphosphates

Cross-references:
- PubChem: 96023895
- ChEBI: 81177
